Automatic matches of the figure's words to Homo sapiens gene names (unchecked): RBPJ, PSEN2, PSEN1, HEY1, HES1, JAG1, JAG2, DLL1, DLL3, DLL4, DLK1, LEF1, DLK2
Automatic matches of the figure's words to Mus musculus gene names (unchecked): Rbpj, Psen2, Psen1, Hey1, Hes1, Jag1, Jag2, Dll1, Dll3, Dll4, Dlk1, Lef1, Rras, Dlk2

Caption: In the canonical pathway, binding between transmembrane Notch receptors and its ligands triggers ADAM10- and Presenilin-mediated proteolytic cleavage. This liberates the membrane-bound Notch intracellular domain (NICD) to translocate into the nucleus, where NICD forms a transcriptional complex with nuclear factor RBPJ and the co-activator MAML to regulate transcription of downstream genes, such as HES1 and HEY1, the two classic targets of Notch. The non-canonical pathway or RBPJ-independent Notch signaling occurs in Drosophila and mammals. Here, Notch can activate integrin via the membrane associated small GTPase R-Ras independent of binding RBPJ. In addition, NICD can interact with IKKα in the NF-kB pathway or LEF1 in the Wnt pathway.
Paper: Alteration of Notch signaling in skeletal development and disease. Jianning Tao, et al. Ann N Y Acad Sci. ;1192:257-268. PMC2952341, F1
Pathway figure: Alteration of Notch signaling in skeletal development and disease
